An enzyme

[Reaction]
D-apionolactone + H2O = D-apionate

[Reactions in KEGG]
D-Apionolactone + H2O <=> D-Apionate (R12670)

[Substrates]
D-apionolactone; H2O

[Products]
D-apionate

The enzyme described above: D-apionolactonase
EC 3.1.1.115
Class: Hydrolases > Acting on ester bonds > Carboxylic-ester hydrolases
Systematic name: D-apionolactone lactonohydrolase
Also called: apnL (gene name)

[Comment]
The enzyme, characterized from several bacterial species, is involved in a catabolic pathway for D-apiose.

[Orthologs]
D-apionolactonase (apnL, K23246)

[History]
EC 3.1.1.115 created 2020

[References]
Carter MS et al. Functional assignment of multiple catabolic pathways for D-apiose. Nat Chem Biol 14:696-705 (2018) PMID:29867142
